Sir2p and Sir3p act directly at euchromatic DNA replication origins
Organism: Saccharomyces cerevisiae S288C
Type: Gene Ontology causal activity model
Gene products: CDC6, SIR2, SIR3

Activities:
1. DNA replication origin binding, enabled by SIR2 [direct assay: PMID 29795547]
   occurs in: nucleus [PMID 22842922]
   part of: negative regulation of DNA replication [PMID 15082529]

2. DNA replication origin binding, enabled by SIR3 [direct assay: PMID 29795547]
   occurs in: chromatin silencing complex [PMID 9122169]
   part of: negative regulation of DNA replication [PMID 29795547]

3. chromatin binding, enabled by CDC6 [direct assay, mutant phenotype: PMID 10075735, PMID 9159120, PMID 9288745]
   occurs in: nucleus [PMID 22842922]
   part of: MCM complex loading [PMID 29795547]